hgfa (ZFIN:ZDB-GENE-041014-2)
Organism: Danio rerio
Type: Gene Ontology causal activity model

Annotated activities:
- hgfa acts causally upstream of or within cerebellum development [PMID 19732764]
- hgfa acts causally upstream of or within central nervous system neuron differentiation [PMID 19732764]
- hgfa acts causally upstream of or within cerebellum morphogenesis [PMID 19732764]
- hgfa acts causally upstream of or within neuron migration [PMID 19732764]
- hgfa acts causally upstream of or within cerebellar granule cell differentiation [PMID 19732764]